GPI 1046
Mus musculus, Comparative Toxicogenomics Database, MeSH C104949

Effects on cell and tissue processes:
- GPI 1046 inhibits the reaction [Hydrogen Peroxide results in increased apoptotic process], in Neurons, Cell Line, Tumor (PMID 11132921)
